Pathway: D-ribose degradation
Organism: Pectobacterium carotovorum subsp. carotovorum (strain PC1)

Class: Carbohydrate metabolism

Sub-pathway: D-ribose 5-phosphate from beta-D-ribopyranose
Step 1 of 2: D-ribose pyranase, gene rbsD (PC1_4238), UniProt C6DJF3, EC 5.4.99.62
  beta-D-ribopyranose = beta-D-ribofuranose [RHEA:25432]
  Location: Cytoplasm
  Function: Catalyzes the interconversion of beta-pyran and beta-furan forms of D-ribose.
  Evidence for the pathway: by sequence model
